Exchange and demand reactions in Gloeocapsopsis dulcis
Subsystem of Moore2023 - Gloeocapsopsis dulcis model  (BioModels MODEL2303050001), a genome-scale metabolic model of Gloeocapsopsis dulcis. It holds 104 reactions.

Boundary reactions, cytosol, enters the system: DNA replication; RNA transcription; Protein biosynthesis.

Boundary reactions, extracellular space, both ways: Co2+; Sulfate; Zn2+; Mn2+; O2; Cl-; Mg; H+; Nitrate; Phosphate; K+; H2O; CO2; Cu2+; fe3; Na+; NH3; Ca2+; Citrate; car.

Boundary reactions, extracellular space, leaves the system: Glycogen; gly-pro-L; L-Glutamine; ala-L-Thr-L; Gly-Phe; L-Tyrosine; Ala-Ala; Cys-Gly; gly-glu-L; Urea; Fe-enterochlin; Niacin; L-Leucine; L-Threonine; L-Asparagine; L-Serine; Maltohexaose; Gly-Gln; D-Glucose; Ala-Gln; ala-L-asp-L; Methanol; Cd2+; ala-L-glu-L; Heme; Gly-Tyr; PAN; Riboflavin; Ferrichrome; L-Phenylalanine; L-Aspartate; Cbl; S-Adenosyl-L-methionine; Gly-Met; gly-asn-L; Hg2+; BIOT; Folate; Gly-Cys; L-Methionine; L-Cysteine; L-Tryptophan; XAN; gly-asp-L; Amylotriose; PPi; L-Arginine; H2S2O3; L-Lactate; met-L-ala-L; Ni2+; Enterobactin; L-alanylglycine; Pyridoxal; Thiamin; Phosphonate; Gly-Leu; Spermidine; Ala-Leu; L-Glutamate; Glycine; Putrescine; Ala-His; L-Lysine; L-Valine; Sucrose; Pb; L-Proline; L-Isoleucine; Maltose; Fe(III)dicitrate; L-Histidine; Cytosine; L-Alanine.

Boundary reactions, cytosol, leaves the system: S-Adenosyl-4-methylthio-2-oxobutanoate; Biomass; glycogen(n-1).

Boundary reactions, extracellular space, enters the system: hv620; hv680; hv700; hv550.